Organism: Homo sapiens
Type: enzyme
EC: 2.8.2.-
Location: Membrane; Single-pass type II membrane protein (Potential)
General function: Involved in sulfotransferase activity
Specific function: 6-O-sulfation enzyme which catalyzes the transfer of sulfate from 3'-phosphoadenosine 5'-phosphosulfate (PAPS) to position 6 of the N-sulfoglucosamine residue (GlcNS) of heparan sulfate.
Domains: Sulfotransfer_2 (PF03567)

Reactions:
Phosphoadenosine phosphosulfate + [heparan sulfate]-glucosamine = Adenosine 3',5'-diphosphate + [heparan sulfate]-glucosamine 6-sulfate (experimental data)

Pathways:
Glycosaminoglycan biosynthesis - heparan sulfate / heparin (map00534)

Associated metabolites:
Phosphoadenosine phosphosulfate; Adenosine 3',5'-diphosphate

Gene Ontology:
Biological process: glycosaminoglycan biosynthetic process; lung alveolus development; carbohydrate metabolic process; angiogenesis; heparan sulfate proteoglycan biosynthetic process, enzymatic modification; labyrinthine layer blood vessel development
Cellular component: Golgi membrane; integral to plasma membrane
Component: cell part; membrane part; intrinsic to membrane; integral to membrane
Function: catalytic activity; transferase activity; transferase activity, transferring sulfur-containing groups; sulfotransferase activity
Molecular function: sulfotransferase activity
Process: carbohydrate metabolic process; metabolic process; carbohydrate biosynthetic process; primary metabolic process

References:
PMID 14702039, PMID 15815621, PMID 15489334, PMID 9535912

Protein: Heparan-sulfate 6-O-sulfotransferase 1 (gene HS6ST1, UniProt O60243, HMDBP02991, locus 2q21); also called HS6ST-1